Pathway figure: Schematic showing that the cytotoxic effect of NSC 95397 on colon cancer cells is activated by inhibiting MKP-1 activity followed by ERK1/2 activation
Paper: NSC 95397 Suppresses Proliferation and Induces Apoptosis in Colon Cancer Cells through MKP-1 and the ERK1/2 Pathway. Navneet Kumar Dubey, et al. Int J Mol Sci. 2018 Jun;19(6):1625. PMC6032145, Figure 6
Automatic matches of the figure's words to Homo sapiens gene names (unchecked): CASP1, CASP12, CASP7, CASP14, CASP10, CASP2, CASP6, CASP3, CASP9, CASP5, MAPK3, MAPK1, CASP8, CASP4, DUSP1

Caption: A schematic showing that the cytotoxic effect of NSC 95397 on colon cancer cells is activated by inhibiting MKP-1 activity followed by ERK1/2 activation. Lines ending in arrows indicate promotion and T-bars represent inhibition.
